SynGO synapse annotation of Pgrmc2
Organism: Mus musculus
Type: Gene Ontology causal activity model
Rationale: Cultured hippocampal neurons were immunostained for endogenous PGRMC2, pre-synaptic marker protein synaptophysin (SYP) and postsynaptic marker PSD95 (DLG4). Confocal microscopy confirmed synaptic localization for PGRMC2 by partial co-localization with both marker proteins. The data does not support a more specific annotation to either pre- or post-synaptic compartments. --- The experimental data annotated here will be included in an upcoming manuscript (by the SynGO consortium) that describes the SynGO 1.2 update, when a PMID is available this annotation will be updated with the respective reference.. Experimental description: Microscopy experiments were performed in cultured hippocampal mouse neurons. antibody: ThermoFisher, PA5-101661, Rabbit, poly

Annotated activities:
1. activity of Pgrmc2 [RNAi, cell-based assay, confocal microscopy, immunodetection assay: PMID 31171447]
   occurs in: synapse (part of glutamatergic synapse (part of cerebral cortex)) [PMID 31171447]

Gene products: Pgrmc2